# ATP2B1
Type: protein
Organism: Homo sapiens
Identifier: P20020
Protein name: Plasma membrane calcium-transporting ATPase 1

Curated causal relations that act on it:
1. PRKACA (cAMP-dependent protein kinase catalytic subunit alpha) up-regulates the activity of ATP2B1 by phosphorylation at Ser1178 (APTKRNSsPPPSPNK).
  Evidence (PMID 2548572; in vitro): The ATPase is phosphorylated only at this site by the cAMP-dependent protein kinase, and the phosphorylation is inhibited by calmodulin. The effect of the phosphorylation is to decrease the Km for Ca2+ of the purified ATPase from about 10 microM to about 1.4 microM and to increase the Vmax of ATP hydrolysis about 2-fold.